RTKI cpd
Oryctolagus cuniculus, Comparative Toxicogenomics Database, MeSH C101044

Interactions in context:
- RTKI cpd inhibits the reaction [tert-Butylhydroperoxide results in increased phosphorylation of EGFR protein] (PMID 17116659)
- RTKI cpd inhibits the reaction [tert-Butylhydroperoxide results in increased expression of PPARGC1A protein] (PMID 17116659)
- RTKI cpd inhibits the reaction [Ofloxacin results in increased activity of RAC1 protein] (PMID 23274517)
- RTKI cpd inhibits the reaction [Ofloxacin results in increased phosphorylation of VAV2 protein] (PMID 23274517)
